Curated chemical-gene interactions, Comparative Toxicogenomics Database
Organism: Homo sapiens

The compound results in decreased phosphorylation of protein:
- AURKA, CENPA (PMID 18765535)
- BIRC5 (PMID 18829489)

Interactions in context:
- [the compound co-treated with Vorinostat] results in decreased activity of ABL1 protein mutant form (PMID 18829489)
- [the compound co-treated with Vorinostat] results in decreased activity of BCR protein mutant form (PMID 18829489)
- [the compound co-treated with Vorinostat] results in decreased phosphorylation of BIRC5 protein (PMID 18829489)

Effects on cell and tissue processes:
- [Docetaxel co-treated with the compound] results in increased apoptotic process (PMID 18765535)
- Docetaxel promotes the reaction [the compound results in increased apoptotic process], in Ovary, Cell Line, Tumor (PMID 18765535)
- the compound promotes the reaction [Docetaxel results in increased apoptotic process], in Ovary, Cell Line, Tumor (PMID 18765535)
- the compound results in increased apoptotic process, in HL-60 Cells (PMID 18829489)
- the compound results in increased apoptotic process, in K562 Cells (PMID 18829489)
- the compound results in increased apoptotic process, in Ovary, Cell Line, Tumor (PMID 18765535)
- the compound results in increased apoptotic process (PMID 18765535)
- [Vorinostat co-treated with the compound] results in increased apoptotic process, in HL-60 Cells (PMID 18829489)
- [Vorinostat co-treated with the compound] results in increased apoptotic process, in K562 Cells (PMID 18829489)
- the compound results in decreased cell cycle, in Ovary, Cell Line, Tumor (PMID 18765535)
- [Vorinostat co-treated with the compound] results in increased cell death, in Myeloid Cells, Tumor Cells, Cultured (PMID 18829489)
- Docetaxel promotes the reaction [the compound results in decreased cell population proliferation] (PMID 18765535)
- the compound promotes the reaction [Docetaxel results in decreased cell population proliferation] (PMID 18765535)
- the compound results in decreased cell population proliferation (PMID 18765535)
- the compound results in decreased cell population proliferation, in Blood, Cell Line, Tumor (PMID 25956709)
- the compound results in decreased mitotic cell cycle, in HL-60 Cells (PMID 18829489)
- the compound results in decreased mitotic cell cycle, in K562 Cells (PMID 18829489)
- the compound results in increased negative regulation of mitotic cell cycle, in HeLa Cells (PMID 22890557)

Compound: tozasertib (MeSH C484810)
